Relations of Homo sapiens ISYNA1 in HumanCyc, through Pathway Commons
These relations were computed from reaction records, so a cited paper may support only one of the underlying steps.

ISYNA1 catalyses a step that follows the step catalysed by ADPGK [PMID 15024000]; GCK [PMID 8325892, 15024000]; HK1 [PMID 1637300, 12941308, 15024000]; HK2 [PMID 2177945, 12941308, 15024000, 21177945]; HK3 [PMID 12941308, 15024000, 21072205]; HKDC1 [PMID 12941308, 15024000]; PGM1 [PMID 2533352, 4829444, 12941308, 15024000]; PGM2 [PMID 2533352, 4829444, 12941308, 15024000].